phosphatidylcholine biosynthesis I

Organism: Mus musculus
Source: MouseCyc (gene list; steps from MetaCyc)

Identifier: PWY3O-450
Synonyms: CDP-choline pathway; Kennedy pathway
Pathway class: Phosphatidylcholine Biosynthesis
Part of: superpathway of phospholipid biosynthesis II (plants); superpathway of phosphatidylcholine biosynthesis
Expected taxonomic range: Spirochaetia; Eukaryota
References: PMID 20656373, 2925673, 11115895, 16246068, 16666397, 16666464, 17010666, 20503434, 14756787, 18204095, 14663079, 8934624, 24329598, 438165, 10858449, 15147879, 7998981

Summary (from the reference record of this pathway):
General Background

Phosphatidylcholine is one of the major constituents of membrane phospholipids in eukaryotes (see superpathway of phospholipid biosynthesis II (plants)). It is also present in the membranes of some bacteria. The phosphatidylcholine biosynthetic pathways vary among different organisms.

At least four alternative routes have been reported in plants (see 1-4 below, [PMID 16666397, 16666464, 11115895, 7998981, 15147879]). Additional routes were reported in animals and yeast (see 1 and 5 below, [PMID 438165, 16246068] and reviewed in [PMID 18204095, 17010666]) and bacteria (see 1, 5, 6 and 7 below, [PMID 10858449, 14756787] and reviewed in [PMID 14663079, 20656373]).

1) The first pathway (depicted here) is a branch of the Kennedy pathway for the de novo biosynthesis of phosphatidylethanolamine (an L-1-phosphatidylethanolamine) and phosphatidylcholine (a phosphatidylcholine) in eukaryotes (reviewed in [PMID 20503434]) (see also phosphatidylethanolamine biosynthesis II).

2) The second pathway (phosphatidylcholine biosynthesis II) depends on three consecutive N-methylation steps that are carried out on phospho-bases, phosphoethanolamine, phospho-N-methylethanolamine, and phospho-N-dimethylethanolamine.

3) The third pathway (phosphatidylcholine biosynthesis III) depends on an initial N-methylation with phospho-base phosphoethanolamine, and followed by two downstream N-methylations on phosphatidyl-bases, phosphatidyl-N-methylethanolamine and phosphatidyl-N-dimethylethanolamine. In plants, phosphatidyl-N-methylethanolamine is believed to be derived from CDP-methylethanolamine, whereas in animals, it is a direct methylation product from phosphatidylethanolamine [PMID 438165].

4) The fourth pathway (phosphatidylcholine biosynthesis IV) depends on two N-methylations with phospho-base phosphoethanolamine and phospho-N-methylethanolamine, followed by a downstream N-methylation on phosphatidyl-base phosphatidyl-N-dimethylethanolamine.

5) The fifth pathway (phosphatidylcholine biosynthesis V) depends on the direct conversion of the phosphatidyl-base phosphatidylethanolamine to phosphatidylcholine by successive methylations.

6) The sixth pathway (phosphatidylcholine biosynthesis VI) involves a one-step direct condensation of choline with CDP-diacylglycerol to form phosphatidylcholine by the bacterial enzyme phosphatidylcholine synthase (EC 2.7.8.24).

7) The seventh pathway (phosphatidylcholine biosynthesis VII) involves bacterial acyl-CoA-dependent acyltransferases that catalyze the two-step acylation of sn-glycero-3-phosphocholine to a phosphatidylcholine [PMID 24329598].

About This Pathway

This pathway depends on choline kinase and on the availability of choline. Animals obtain choline, an essential nutrient, primarily from the diet. They can also produce choline by conversion of phosphatidylethanolamine to phosphatidylcholine (see 5 above) followed by catabolism of phosphatidylcholine to choline (see pathway phospholipases) (reviewed in [PMID 18204095]).

The yeast Saccharomyces cerevisiae also utilizes the pathway shown here, although the methylation pathway shown in phosphatidylcholine biosynthesis V is its primary pathway. In the pathway shown here, either exogenous choline is taken up by active transport, or endogenous choline can be obtained from phosphatidylcholine turnover (reviewed in [PMID 17010666, 16246068]).

It is generally accepted that plants produce phosphatidylcholine via a mixed CDP-choline and methylation pathway (in [PMID 15147879]) (see pathway superpathway of phosphatidylcholine biosynthesis). Choline kinase activity has been reported from a number of plants such as Arabidopsis [PMID 15147879], soybean [PMID 8934624] and castor bean [PMID 2925673]. In Arabidopsis, this pathway is significant when the plants are under salt stress [PMID 2925673].

In addition, this pathway has been identified in the bacterium Treponema denticola [PMID 14756787].

Steps:
1. choline + ATP => H+ + phosphocholine + ADP (EC 2.7.1.32; CHOLINE-KINASE-RXN)
2. H+ + phosphocholine + CTP => CDP-choline + diphosphate (EC 2.7.7.15; 2.7.7.15-RXN)
3. a 1,2-diacyl-sn-glycerol + CDP-choline => a phosphatidylcholine + CMP + H+ (EC 2.7.8.2; RXN-5781)

Genes (6): Chkb, Chka, Pcyt1a, Pcyt1b, Cept1, Chpt1
